A mathematical model

Component A
  values: A = 1, v_tilday = 0.0025 first order rate constant, f = 0.0001, sigma1 = 3e-06 first order rate constant, b1 = 0.25 first order rate constant, muA = 0.25 first order rate constant
  d(A)/dtime = f * v_tilday * G - ((sigma1 * R + b1) * A + muA * A)
Component R
  values: R = 0, pi1 = 0.016 first order rate constant, beta = 200 first order rate constant, muR = 0.25 first order rate constant
  d(R)/dtime = (pi1 * E + beta) * A - muR * R
Component E
  values: E = 0, lambdaE = 1000 first order rate constant, muE = 0.25 first order rate constant
  d(E)/dtime = lambdaE * A - muE * E
Component G
  values: G = 1e+08, gamma = 2000 first order rate constant, muG = 5 first order rate constant
  d(G)/dtime = gamma * E - (v_tilday * G + muG * G)

This is Self-tolerance and Autoimmunity in a Regulatory T Cell Model (CellML model, repository ModelEngineering/ExplorerSB).

Publication: PMID 20195912

This CellML model represents system 1 (equations 1a-1d) in the original publication. The model runs in both COR and OpenCell to replicate the published results (figure 2) with R0=0.8. The units have been checked and they are consistent.
ABSTRACT: The class of immunosuppressive lymphocytes known as regulatory T cells (Tregs) has been identified as a key component in preventing autoimmune diseases. Although Tregs have been incorporated previously in mathematical models of autoimmunity, we take a novel approach which emphasizes the importance of professional antigen presenting cells (pAPCs). We examine three possible mechanisms of Treg action (each in isolation) through ordinary differential equation (ODE) models. The immune response against a particular autoantigen is suppressed both by Tregs specific for that antigen and by Tregs of arbitrary specificities, through their action on either maturing or already mature pAPCs or on autoreactive effector T cells. In this deterministic approach, we find that qualitative long-term behaviour is predicted by the basic reproductive ratio R(0) for each system. When R(0) is less tHAN 1, only the trivial equilibrium exists and is stable; when R(0) is greater than 1, this equilibrium loses its stability and a stable non-trivial equilibrium appears. We interpret the absence of self-damaging populations at the trivial equilibrium to imply a state of self-tolerance, and their presence at the non-trivial equilibrium to imply a state of chronic autoimmunity. Irrespective of mechanism, our model predicts that Tregs specific for the autoantigen in question play no role in the system's qualitative long-term behaviour, but have quantitative effects that could potentially reduce an autoimmune response to sub-clinical levels. Our results also suggest an important role for Tregs of arbitrary specificities in modulating the qualitative outcome. A stochastic treatment of the same model demonstrates that the probability of developing a chronic autoimmune response increases with the initial exposure to self antigen or autoreactive effector T cells. The three different mechanisms we consider, while leading to a number of similar predictions, also exhibit key differences in both transient dynamics (ODE approach) and the probability of chronic autoimmunity (stochastic approach).
The original paper reference is cited below:
Self-tolerance and Autoimmunity in a Regulatory T Cell Model, Alexander HK and Wahl LM, 2010, Bulletin of Mathematical Biology. PubMed ID: 20195912